L-threonine biosynthesis in Agrobacterium fabrum (strain C58 / ATCC 33970) (Agrobacterium tumefaciens (strain C58))

Class: Amino-acid biosynthesis

Sub-pathway: L-threonine from L-aspartate
Step 4 of 5: Homoserine kinase, gene thrB (Atu0775), UniProt Q8UHA8, EC 2.7.1.39
  L-homoserine + ATP = O-phospho-L-homoserine + ADP + H(+) [RHEA:13985]
  Evidence for the pathway: by sequence model
